SIN3A (SIN3 homolog A, transcription regulator (yeast))
Signalling relations curated in SPIKE. Organism: Homo sapiens.

- Member of: SIN3A complex (complex)
- Interacts with: RUNX1T1 (IP) [PMID 12874834, 16713569]; HDAC2 [PMID 9150134]; MNT (IP) [PMID 9184233]; NCOR1 (IP) [PMID 16713569]; TP53 (IP) [PMID 16713569]; DACH1 (Y2H) [PMID 17145710]; RBBP7 (IP) [PMID 17255935]; HTT (Y2H) [PMID 17145710]; SKI (Y2H) [PMID 17145710]; HEY2 [PMID 11486045]; SFPQ (Y2H) [PMID 17145710]; DHX30 (IP) [PMID 17255935]; HCFC1 (Y2H) [PMID 12670868, 17145710]; BCL6 (Y2H) [PMID 17145710]; MEN1 (IP) [PMID 16997566]; MAD1L1 (IP) [PMID 16713569]; SUMO1 (IP) [PMID 17036045]; ASH2L (Y2H) [PMID 17145710]; KLF11 (IP) [PMID 16713569]; NR2E3 (IP) [PMID 17255935]; CBFA2T2 (IP) [PMID 16713569]